EC 6.3.4.13: phosphoribosylamine-glycine ligase (BRENDA) (part 1 of 2)
Reaction: ATP + 5-phospho-D-ribosylamine + glycine = ADP + phosphate + N1-(5-phospho-D-ribosyl)glycinamide
Class: Ligases > Forming carbon-nitrogen bonds > Other carbon-nitrogen ligases
Synonyms: 2-Amino-N-ribosylacetamide 5'-phosphate kinosynthase, 5'-Phosphoribosylglycinamide synthetase, ade5, EC 6.3.1.3, GAR synthetase, GAR-syn, GARS, GARSase, Glycinamide ribonucleotide synthetase, glycinamide ribotide synthetase, Glycineamide ribonucleotide synthetase, Phosphoribosylglycinamide synthetase, Phosphoribosylglycineamide synthetase, PRG synthetase, PUR2,5, Synthetase, phosphoribosylglycinamide
BRENDA pathways: purine metabolism
KEGG pathways: Biosynthesis of secondary metabolites; Purine metabolism
MetaCyc pathways: 5-aminoimidazole ribonucleotide biosynthesis I; 5-aminoimidazole ribonucleotide biosynthesis II; superpathway of 5-aminoimidazole ribonucleotide biosynthesis

Protein in Gallus gallus: studied in [Schrimsher 1986, Daubner 1986, Antle 1996, Caperelli 1992, Kanai 1999]; trifunctional enzyme with phosphoribosylamine-glycine ligase activity, glycinamide ribonucleotide transformylase activity, and aminoimidazole ribonucleotide synthetase activity [Daubner 1985, Cheng 1987]
Reaction and mechanism in Gallus gallus: ATP + 5-phospho-D-ribosylamine + glycine = ADP + phosphate + N1-(5-phospho-D-ribosyl)glycinamide (mechanism) [Kanai 1999]
Natural substrates and products in Gallus gallus: ATP + 5-phosphoribosylamine + Gly -> ? (enzyme of purine biosynthetic pathway) [Daubner 1985]; ATP + 5-phosphoribosylamine + Gly -> ? (enzyme of the de novo purine biosynthetic pathway) [Cheng 1987]; second step in de novo purine biosynthesis pathway [Kanai 1999]
Substrates and products in Gallus gallus: ATP + 5-phosphoribosylamine + Gly -> ADP + phosphate + 5-phosphoribosylglycinamide [Schrimsher 1986, Daubner 1986, Daubner 1985, Antle 1996, Caperelli 1992]; ATP + 5-phospho-D-ribosylamine + Gly -> ADP + phosphate + N1-(5-phospho-D-ribosyl)glycinamide [Cheng 1987, Antle 1996, Caperelli 1992, Kanai 1999]; ATP + 5-phosphoribosylamine + Gly -> ADP + phosphate + 5-phosphoribosylglycinamide (r) [Cheng 1987]; ATP + 5-phosphoribosylamine + beta-Ala -> ? [Antle 1996]; ATP + 5-phosphoribosylamine + sarcosine -> ? [Antle 1996]; ADP + phosphate + N1-(5-phospho-D-ribosyl)glycinamide <=> ATP + 5-phospho-D-ribosylamine + glycine (ADP in form of MgADP-) [Caperelli 1992]; ATP + carbocyclic 5-phosphoribosylamine + Gly -> ADP + phosphate + carbocyclic glycinamide ribonucleotide (r) [Caperelli 1992]; requirement for ATP and a substrate with a carboxyl group or its relatives, transfer of a phosphate group from ATP to the carboxyl group or its relatives [Kanai 1999]
KM in Gallus gallus: 0.13 mM for 5'-phosphoribosylglycinamide [Cheng 1987]; 0.02 mM for 5'-phosphoribosylglycinamide [Antle 1996]; 0.042 mM for Gly [Antle 1996]; 1.2 mM for sarcosine [Antle 1996]; 3.695 mM for beta-Ala [Antle 1996]; 0.00247 mM for 5'-phosphoribosylglycinamide [Caperelli 1992]; 0.0064 mM for ADP [Caperelli 1992]; 0.03 mM for 5'-phosphoribosylglycinamide [Caperelli 1992]; 0.04588 mM for (+/-)-carbocyclic glycinamide ribonucleotide [Caperelli 1992]; 0.54 mM for phosphate [Caperelli 1992]
kcat in Gallus gallus: 2.3 s-1 for 5'-phosphoribosylglycinamide [Antle 1996]; 3.6 s-1 for sarcosine [Antle 1996]; 4.8 s-1 for beta-Ala [Antle 1996]; 7 s-1 for Gly [Antle 1996]
Specific activity in Gallus gallus: 7.2 µmol/min/mg [Cheng 1987]
Source tissue in Gallus gallus: liver [Schrimsher 1986, Daubner 1986, Cheng 1987, Antle 1996, Caperelli 1992]
Subunits in Gallus gallus: GAR domain of the multifunctional enzyme has a MW of 49000, SDS-PAGE, the multifunctional enzyme has a MW of 110000, SDS-PAGE [Daubner 1985]
Molecular weight in Gallus gallus: MW 49000, GAR domain of the trifunctional enzyme, gel filtration [Daubner 1985]
Stability in Gallus gallus: on repeated freeze-thawing activity is lost due to the precipitation of protein [Schrimsher 1986]
Storage in Gallus gallus: -20°C, stable for many weeks [Schrimsher 1986]
Purification in Gallus gallus: copurification of phosphoribosylamine-glycine ligase and glycinamide ribonucleotide transformylase [Schrimsher 1986]

Protein in Escherichia coli: studied in [Cheng 1987, Shen 1990, Liu 1991, Weaver 1999, Kanai 1999]; purD (P15640) [Wang 1998]
Reaction and mechanism in Escherichia coli: ATP + 5-phospho-D-ribosylamine + glycine = ADP + phosphate + N1-(5-phospho-D-ribosyl)glycinamide (mechanism) [Kanai 1999]
Natural substrates and products in Escherichia coli: ATP + 5-phosphoribosylamine + Gly -> ? (sequential ordered mechanism of substrate binding and product release in which 5-phosphoribosylamine binds first followed by MgATP2- and then Gly. Phosphate leaves first followed by loss of MgADP- and finally phosphoribosylglycinamide) [Shen 1990]; second step in de novo purine biosynthesis pathway [Wang 1998, Kanai 1999]
Substrates and products in Escherichia coli: ATP + 5-phosphoribosylamine + Gly -> ADP + phosphate + 5-phosphoribosylglycinamide (r) [Cheng 1987, Shen 1990]; ATP + 5-phospho-D-ribosylamine + glycine -> ADP + phosphate + N1-(5-phospho-D-ribosyl)glycinamide (ATP in form of MgATP2-) [Shen 1990]; ATP + 5-phosphoribosylamine + Gly -> ADP + phosphate + 5-phosphoribosylglycinamide [Liu 1991]; ATP + carbocyclic 5-phosphoribosylamine + Gly -> ADP + phosphate + carbocyclic glycinamide ribonucleotide (r) [Liu 1991]; ATP + 5-phospho-D-ribosylamine + Gly -> ADP + phosphate + N1-(5-phospho-D-ribosyl)glycinamide [Kanai 1999]; requirement for ATP and a substrate with a carboxyl group or its relatives, transfer of a phosphate group from ATP to the carboxyl group or its relatives [Kanai 1999]
KM in Escherichia coli: 0.07 mM for 5'-phosphoribosylamine [Shen 1990]; 0.17 mM for ATP [Shen 1990]; 0.27 mM for Gly [Shen 1990]
Specific activity in Escherichia coli: 2.3 µmol/min/mg (selenomethionine-substituted enzyme) [Wang 1998]; 19 µmol/min/mg (methionine-substituted enzyme) [Wang 1998]
Variants in Escherichia coli: P294L (loss of function) [Wang 1998]
Subunits in Escherichia coli: x * 47000 [Cheng 1987]; x * 45945, calculation from nucleotide sequence [Shen 1990]
Molecular weight in Escherichia coli: 47000 Da (x * 47000) [Cheng 1987]; 45945 Da (x * 45945, calculation from nucleotide sequence) [Shen 1990]; 48240 Da (calculated from amino acid sequence) [Wang 1998]; 49000 Da (gel filtration) [Wang 1998]
Temperature range in Escherichia coli: 18 °C (no detectable activity at this temperature) [Wang 1998]
Crystal structure in Escherichia coli: selenomethionine incorporated enzyme, hanging drop vapor diffusion method [Weaver 1999, Wang 1998]
Cloning in Escherichia coli: expressed as the selenomethionine incorporated protein [Wang 1998]
Names used in Escherichia coli: GAR-syn [Weaver 1999]

Protein in Homo sapiens: studied in [Daubner 1986, Gnirke 1991, Kanai 1999]; trifunctional enzyme with phosphoribosylamine-glycine ligase activity, glycinamide ribonucleotide transformylase activity, and aminoimidazole ribonucleotide synthetase activity [Poch 1998]; GART (P22102) (enzyme displays phosphoribosylamine-glycine ligase activity, phosphoribosylformylglycinamidine cyclo-ligase activity and phosphoribosylglycinamide formyltransferase activity, cf. EC 2.1.2.2) [Liu 2014]
Reaction and mechanism in Homo sapiens: ATP + 5-phospho-D-ribosylamine + glycine = ADP + phosphate + N1-(5-phospho-D-ribosyl)glycinamide (mechanism) [Kanai 1999]
Natural substrates and products in Homo sapiens: second step in de novo purine biosynthesis pathway [Kanai 1999]
Substrates and products in Homo sapiens: ATP + 5-phosphoribosylamine + Gly -> ADP + phosphate + 5-phosphoribosylglycinamide [Daubner 1986, Gnirke 1991, Poch 1998]; ATP + 5-phospho-D-ribosylamine + Gly -> ADP + phosphate + N1-(5-phospho-D-ribosyl)glycinamide [Kanai 1999]; requirement for ATP and a substrate with a carboxyl group or its relatives, transfer of a phosphate group from ATP to the carboxyl group or its relatives [Kanai 1999]
Specific activity in Homo sapiens: 0.228 µmol/min/mg [Daubner 1986]
Source tissue in Homo sapiens: HeLa cell [Daubner 1986]
Subunits in Homo sapiens: x * 112000, enzyme protein with glycinamide phosphoribosylamine-glycine ligase and aminoimidazole ribonucleotide synthetase activity, SDS-PAGE [Daubner 1986]
Molecular weight in Homo sapiens: 112000 Da (x * 112000, enzyme protein with glycinamide phosphoribosylamine-glycine ligase and aminoimidazole ribonucleotide synthetase activity, SDS-PAGE) [Daubner 1986]
Cloning in Homo sapiens: overexpressed in Escherichia coli [Poch 1998]
Purification in Homo sapiens: copurification of phosphoribosylamine-glycine ligase and aminoimidazole ribonucleotide synthetase [Daubner 1986]
Application in Homo sapiens: medicine (high GART expression is observed in glioma and is related to the grade of malignancy. GART overexpression is significantly associated with overall survival. Transfecting cells with GART-siRNA suppresses proliferation and enhances temozolomide-induced apoptosis in glioma cells) [Liu 2014]
Names used in Homo sapiens: GART [Liu 2014]; trifunctional purine biosynthetic protein adenosine-3 [Liu 2014]

Protein in Aquifex aeolicus: studied in [Bera 2000]; purD (O66949) [Sampei 2010]
Substrates and products in Aquifex aeolicus: ATP + 5-phospho-D-ribosylamine + Gly -> ADP + phosphate + N1-(5-phospho-D-ribosyl)glycinamide (labile product) [Bera 2000]
KM in Aquifex aeolicus: 0.59 mM for glycine (pH 7.9, 90°C, with Mg2+) [Bera 2000]; 1.01 mM for ATP (pH 7.9, 90°C, with Mg2+) [Bera 2000]
Specific activity in Aquifex aeolicus: 4.01 µmol/min/mg (pH 7.9, 90°C, with Mg+) [Bera 2000]; 22.8 µmol/min/mg (pH 7.9, 90°C, with Ca2+) [Bera 2000]
Temperature optimum in Aquifex aeolicus: 90 °C [Bera 2000]
Temperature range in Aquifex aeolicus: 50-90 °C (enzyme is 8fold more active at 90°C than at 50°C) [Bera 2000]
Thermal stability in Aquifex aeolicus: 80 °C (half life 60 h) [Bera 2000]
Crystal structure in Aquifex aeolicus: native enzyme and in complex with ATP, to 2.4 and 1.8 A resolution, respectively. Comparison of crystal structures of GAR-syn from Thermus thermophilus, Geobacillus kaustophilus and Aquifex aeolicus. The orientations of the B domains are varied among GAR-syns and the molecular dynamics simulation suggests the mobility of the B domain. The B loop in the B domain fixes the position of the beta- and gamma-phosphate groups of the bound ATP [Sampei 2010]
Cloning in Aquifex aeolicus: expressed in Escherichia coli [Bera 2000]; expression in Escherichia coli [Sampei 2010]
Purification in Aquifex aeolicus: near homogeneity [Bera 2000]

Protein in Klebsiella aerogenes: i.e. Klebsiella pneumoniae [Nierlich 1978]
Natural substrates and products in Klebsiella aerogenes: ATP + 5-phosphoribosylamine + Gly -> ? (second step in de novo path of purine biosynthesis) [Nierlich 1978]
Substrates and products in Klebsiella aerogenes: ATP + 5-phosphoribosylamine + Gly -> ADP + phosphate + 5-phosphoribosylglycinamide [Nierlich 1978]
Metals and ions in Klebsiella aerogenes: Mg2+ (required) [Nierlich 1978]
Inhibitors (-) in Klebsiella aerogenes: ADP [Nierlich 1978]; EDTA [Nierlich 1978]; NaF [Nierlich 1978]; PCMB [Nierlich 1978]
KM in Klebsiella aerogenes: 0.056 mM for ATP (at a Mg2+ concentration of 5.7 mM) [Nierlich 1978]; 0.19 mM for Gly [Nierlich 1978]
Specific activity in Klebsiella aerogenes: 1.7 µmol/min/mg [Nierlich 1978]
pH optimum in Klebsiella aerogenes: 7-8 [Nierlich 1978]
Storage in Klebsiella aerogenes: -18°C, stable for at least 1 year [Nierlich 1978]

Protein in Salmonella enterica subsp. enterica serovar Typhimurium: studied in [Gandhi 1972, Kanai 1999]
Reaction and mechanism in Salmonella enterica subsp. enterica serovar Typhimurium: ATP + 5-phospho-D-ribosylamine + glycine = ADP + phosphate + N1-(5-phospho-D-ribosyl)glycinamide (mechanism) [Kanai 1999]
Natural substrates and products in Salmonella enterica subsp. enterica serovar Typhimurium: ATP + 5-phosphoribosylamine + Gly -> ? [Gandhi 1972]; second step in de novo purine biosynthesis pathway [Kanai 1999]
Substrates and products in Salmonella enterica subsp. enterica serovar Typhimurium: ATP + 5-phosphoribosylamine + Gly -> ADP + phosphate + 5-phosphoribosylglycinamide [Gandhi 1972]; ATP + 5-phospho-D-ribosylamine + Gly -> ADP + phosphate + N1-(5-phospho-D-ribosyl)glycinamide [Kanai 1999]; requirement for ATP and a substrate with a carboxyl group or its relatives, transfer of a phosphate group from ATP to the carboxyl group or its relatives [Kanai 1999]
KM in Salmonella enterica subsp. enterica serovar Typhimurium: 0.062 mM for Gly [Gandhi 1972]; 0.167 mM for ATP [Gandhi 1972]
Molecular weight in Salmonella enterica subsp. enterica serovar Typhimurium: 55500 Da (sucrose density gradient centrifugation) [Gandhi 1972]; 82000 Da (gel filtration) [Gandhi 1972]
Storage in Salmonella enterica subsp. enterica serovar Typhimurium: -80°C, slight loss of activity after 3 weeks [Gandhi 1972]

Protein in Bacillus subtilis: studied in [Ebbole 1987, Kanai 1999]
Reaction and mechanism in Bacillus subtilis: ATP + 5-phospho-D-ribosylamine + glycine = ADP + phosphate + N1-(5-phospho-D-ribosyl)glycinamide (mechanism) [Kanai 1999]
Natural substrates and products in Bacillus subtilis: second step in de novo purine biosynthesis pathway [Kanai 1999]
Substrates and products in Bacillus subtilis: ATP + 5-phosphoribosylamine + Gly -> ADP + phosphate + 5-phosphoribosylglycinamide [Ebbole 1987]; ATP + 5-phospho-D-ribosylamine + Gly -> ADP + phosphate + N1-(5-phospho-D-ribosyl)glycinamide [Kanai 1999]; requirement for ATP and a substrate with a carboxyl group or its relatives, transfer of a phosphate group from ATP to the carboxyl group or its relatives [Kanai 1999]
Subunits in Bacillus subtilis: x * 45253, calculation from nucleotide sequence [Ebbole 1987]
Molecular weight in Bacillus subtilis: 45253 Da (x * 45253, calculation from nucleotide sequence) [Ebbole 1987]
Cloning in Bacillus subtilis: 12-gene cluster encoding nine enzymes for de novo purine nucleotide synthesis [Ebbole 1987]

Protein in Mus musculus: trifunctional enzyme with phosphoribosylamine-glycine ligase activity, glycinamide ribonucleotide transformylase activity, and aminoimidazole ribonucleotide synthetase activity [Kan 1993]; studied in [Kanai 1999]
Reaction and mechanism in Mus musculus: ATP + 5-phospho-D-ribosylamine + glycine = ADP + phosphate + N1-(5-phospho-D-ribosyl)glycinamide (mechanism) [Kanai 1999]
Natural substrates and products in Mus musculus: second step in de novo purine biosynthesis pathway [Kanai 1999]
Substrates and products in Mus musculus: ATP + 5-phosphoribosylamine + Gly -> ADP + phosphate + 5-phosphoribosylglycinamide [Kan 1993]; ATP + 5-phospho-D-ribosylamine + Gly -> ADP + phosphate + N1-(5-phospho-D-ribosyl)glycinamide [Kanai 1999]; requirement for ATP and a substrate with a carboxyl group or its relatives, transfer of a phosphate group from ATP to the carboxyl group or its relatives [Kanai 1999]
Localisation in Mus musculus: cytosol [Kan 1993]
Molecular weight in Mus musculus: 110000 Da (trifunctional enzyme with act phosphoribosylamine-glycine ligase activity, glycinamide ribonucleotide transformylase activity, and aminoimidazole ribonucleotide synthetase activity) [Kan 1993]

Protein in Danio rerio: gene gart [Ng 2009]
Natural substrates and products in Danio rerio: the enzyme is trifunctional exhibiting phosphoribosylglycinamide formyltransferase, phosphoribosylglycinamide synthetase, and phosphoribosylaminoimidazole synthetase activities, overview [Ng 2009]
Function in Danio rerio: malfunction (gart and paics mutants have pigmentation defects and microphthalmia) [Ng 2009]; metabolism (the trifunctional enzyme catalyzes steps 2, 3, and 5 of inosine monophosphate synthesis, followed by paics encoded phosphoribosylaminoimidazole carboxylase and phosphoribosylaminoimidazole succinocarboxamide synthetase, a bifunctional enzyme that catalyzes steps 6 and 7 of this process. Crucial requirement for maternally derived gart and paics. De novo purine synthesis pathway, overview) [Ng 2009]; physiological function (gart and paics function are required for eye growth. IMP feeds into an ATP pathway required for retinoblast proliferation and a GTP pathway required for pigmentation) [Ng 2009]
Source tissue in Danio rerio: embryo [Ng 2009]; eye [Ng 2009]
Variants in Danio rerio: zygotic gart and paic mutants have pigmentation defects in which xanthophore and iridophore pigmentation is almost completely absent, and melanin-derived pigmentation is significantly decreased, even though pigment cells are present in normal amounts and distributions. Zygotic gart and paics mutants are also microphthalmic, resulting from defects in cell cycle exit of proliferative retinoblasts within the developing eye, severe phenotypes, overview [Ng 2009]
Names used in Danio rerio: Phosphoribosylglycinamide synthetase [Ng 2009]

Protein in Drosophila melanogaster: studied in [Cheng 1987, Kanai 1999]
Reaction and mechanism in Drosophila melanogaster: ATP + 5-phospho-D-ribosylamine + glycine = ADP + phosphate + N1-(5-phospho-D-ribosyl)glycinamide (mechanism) [Kanai 1999]
Natural substrates and products in Drosophila melanogaster: second step in de novo purine biosynthesis pathway [Kanai 1999]
Substrates and products in Drosophila melanogaster: ATP + 5-phosphoribosylamine + Gly -> ADP + phosphate + 5-phosphoribosylglycinamide [Cheng 1987]; ATP + 5-phospho-D-ribosylamine + Gly -> ADP + phosphate + N1-(5-phospho-D-ribosyl)glycinamide [Kanai 1999]; requirement for ATP and a substrate with a carboxyl group or its relatives, transfer of a phosphate group from ATP to the carboxyl group or its relatives [Kanai 1999]
Subunits in Drosophila melanogaster: x * 45000 [Cheng 1987]
Molecular weight in Drosophila melanogaster: 45000 Da (x * 45000) [Cheng 1987]

Protein in Schizosaccharomyces pombe: studied in [Cheng 1987, Kanai 1999]
Reaction and mechanism in Schizosaccharomyces pombe: ATP + 5-phospho-D-ribosylamine + glycine = ADP + phosphate + N1-(5-phospho-D-ribosyl)glycinamide (mechanism) [Kanai 1999]
Natural substrates and products in Schizosaccharomyces pombe: second step in de novo purine biosynthesis pathway [Kanai 1999]
Substrates and products in Schizosaccharomyces pombe: ATP + 5-phosphoribosylamine + Gly -> ADP + phosphate + 5-phosphoribosylglycinamide [Cheng 1987]; ATP + 5-phospho-D-ribosylamine + Gly -> ADP + phosphate + N1-(5-phospho-D-ribosyl)glycinamide [Kanai 1999]; requirement for ATP and a substrate with a carboxyl group or its relatives, transfer of a phosphate group from ATP to the carboxyl group or its relatives [Kanai 1999]
Subunits in Schizosaccharomyces pombe: x * 40000 [Cheng 1987]
Molecular weight in Schizosaccharomyces pombe: 40000 Da (x * 40000) [Cheng 1987]

Protein in Pigeon: studied in [Rowe 1978]
Substrates and products in Pigeon: ATP + 5-phosphoribosylamine + Gly -> ADP + phosphate + 5-phosphoribosylglycinamide [Rowe 1978]
Source tissue in Pigeon: liver [Rowe 1978]
pH optimum in Pigeon: 7.5-8 [Rowe 1978]
pH range in Pigeon: 7.5-8.5 (7.5-8.0: maximal activity, sharp fall of activity above pH 8.5) [Rowe 1978]
Temperature optimum in Pigeon: 50 °C [Rowe 1978]
Temperature range in Pigeon: 50-55 °C (50°C: maximal activity, sharp fall of activity above 55°C) [Rowe 1978]

Protein in Ogataea angusta: PUR25 (G8EWC8) (synonym Hansenula polymorpha) [Stoyanov 2014]
Natural substrates and products in Ogataea angusta: ATP + 5-phospho-D-ribosylamine + glycine -> ADP + phosphate + N1-(5-phospho-D-ribosyl)glycinamide [Stoyanov 2014]
Cofactors in Ogataea angusta: ATP [Stoyanov 2014]
Function in Ogataea angusta: metabolism (Pur2,5 encodes a bifunctional enzyme that catalyzes the second and the fifth steps of de novo purine biosynthesis pathway andshows dual enzymatic activity - of glycinamide ribotide synthetase and of aminoim-idazole ribotide synthetase) [Stoyanov 2014]
Names used in Ogataea angusta: GARS [Stoyanov 2014]; glycinamide ribotide synthetase [Stoyanov 2014]; PUR2,5 [Stoyanov 2014]

Protein in Glycine max: studied in [Schnorr 1996]
Natural substrates and products in Glycine max: ATP + 5-phosphoribosylamine + Gly -> ? (second step in de novo path of purine biosynthesis) [Schnorr 1996]
Substrates and products in Glycine max: ATP + 5-phosphoribosylamine + Gly -> ADP + phosphate + 5-phosphoribosylglycinamide [Schnorr 1996]
Source tissue in Glycine max: leaf [Schnorr 1996]; nodule [Schnorr 1996]; root [Schnorr 1996]

Protein in Saccharomyces cerevisiae: studied in [Henikoff 1986, Kanai 1999]
Reaction and mechanism in Saccharomyces cerevisiae: ATP + 5-phospho-D-ribosylamine + glycine = ADP + phosphate + N1-(5-phospho-D-ribosyl)glycinamide (mechanism) [Kanai 1999]
Natural substrates and products in Saccharomyces cerevisiae: second step in de novo purine biosynthesis pathway [Kanai 1999]
Substrates and products in Saccharomyces cerevisiae: ATP + 5-phospho-D-ribosylamine + Gly -> ADP + phosphate + N1-(5-phospho-D-ribosyl)glycinamide [Kanai 1999]; requirement for ATP and a substrate with a carboxyl group or its relatives, transfer of a phosphate group from ATP to the carboxyl group or its relatives [Kanai 1999]

Protein in Arabidopsis thaliana / Archaeoglobus fulgidus / Chironomus tentans / Drosophila pseudoobscura / Haemophilus influenzae / Methanocaldococcus jannaschii / Methanothermobacter thermautotrophicus / Yarrowia lipolytica: studied in [Kanai 1999]
Reaction and mechanism in Arabidopsis thaliana / Archaeoglobus fulgidus / Chironomus tentans / Drosophila pseudoobscura / Haemophilus influenzae / Methanocaldococcus jannaschii / Methanothermobacter thermautotrophicus / Yarrowia lipolytica: ATP + 5-phospho-D-ribosylamine + glycine = ADP + phosphate + N1-(5-phospho-D-ribosyl)glycinamide (mechanism) [Kanai 1999]
Natural substrates and products in Arabidopsis thaliana / Archaeoglobus fulgidus / Chironomus tentans / Drosophila pseudoobscura / Haemophilus influenzae / Methanocaldococcus jannaschii / Methanothermobacter thermautotrophicus / Yarrowia lipolytica: second step in de novo purine biosynthesis pathway [Kanai 1999]
Substrates and products in Arabidopsis thaliana / Archaeoglobus fulgidus / Chironomus tentans / Drosophila pseudoobscura / Haemophilus influenzae / Methanocaldococcus jannaschii / Methanothermobacter thermautotrophicus / Yarrowia lipolytica: ATP + 5-phospho-D-ribosylamine + Gly -> ADP + phosphate + N1-(5-phospho-D-ribosyl)glycinamide [Kanai 1999]; requirement for ATP and a substrate with a carboxyl group or its relatives, transfer of a phosphate group from ATP to the carboxyl group or its relatives [Kanai 1999]

Protein in Pyrococcus horikoshii: OT3 [Kanai 1999]
Reaction and mechanism in Pyrococcus horikoshii: ATP + 5-phospho-D-ribosylamine + glycine = ADP + phosphate + N1-(5-phospho-D-ribosyl)glycinamide (mechanism) [Kanai 1999]
Natural substrates and products in Pyrococcus horikoshii: second step in de novo purine biosynthesis pathway [Kanai 1999]
Substrates and products in Pyrococcus horikoshii: ATP + 5-phospho-D-ribosylamine + Gly -> ADP + phosphate + N1-(5-phospho-D-ribosyl)glycinamide [Kanai 1999]; requirement for ATP and a substrate with a carboxyl group or its relatives, transfer of a phosphate group from ATP to the carboxyl group or its relatives [Kanai 1999]

Protein in Synechocystis sp.: PCC6803 [Kanai 1999]
Reaction and mechanism in Synechocystis sp.: ATP + 5-phospho-D-ribosylamine + glycine = ADP + phosphate + N1-(5-phospho-D-ribosyl)glycinamide (mechanism) [Kanai 1999]
Natural substrates and products in Synechocystis sp.: second step in de novo purine biosynthesis pathway [Kanai 1999]
Substrates and products in Synechocystis sp.: ATP + 5-phospho-D-ribosylamine + Gly -> ADP + phosphate + N1-(5-phospho-D-ribosyl)glycinamide [Kanai 1999]; requirement for ATP and a substrate with a carboxyl group or its relatives, transfer of a phosphate group from ATP to the carboxyl group or its relatives [Kanai 1999]

Protein in Geobacillus kaustophilus: purD (Q5L3C7) [Sampei 2010]
Subunits in Geobacillus kaustophilus: monomer (1 * 50000, SDS-PAGE) [Sampei 2010]
Molecular weight in Geobacillus kaustophilus: 50000 Da (gel filtration) [Sampei 2010]
Crystal structure in Geobacillus kaustophilus: native enzyme and in complex with phosphate, with AMP and phosphate, and with AMP and glycine, to 2.21, 2.20, 1.9 and 2.21 A resolution, respectively. Comparison of crystal structures of GAR-syn from Thermus thermophilus, Geobacillus kaustophilus and Aquifex aeolicus. The orientations of the B domains are varied among GAR-syn's and the molecular dynamics simulation suggests the mobility of the B domain. The B loop in the B domain fixes the position of the beta- and gamma-phosphate groups of the bound ATP [Sampei 2010]
Cloning in Geobacillus kaustophilus: expression in Escherichia coli [Sampei 2010]

Protein in Thermus thermophilus: purD (Q5SK40) [Sampei 2010]
Subunits in Thermus thermophilus: monomer (1 * 45000, SDS-PAGE) [Sampei 2010]
Molecular weight in Thermus thermophilus: 45000 Da (gel filtration) [Sampei 2010]
Crystal structure in Thermus thermophilus: selenomethionine derivative, to 2.8 A resolution. Comparison of crystal structures of GAR-syn from Thermus thermophilus, Geobacillus kaustophilus and Aquifex aeolicus. The orientations of the B domains are varied among GAR-syns and the molecular dynamics simulation suggests the mobility of the B domain. The B loop in the B domain fixes the position of the beta- and gamma-phosphate groups of the bound ATP [Sampei 2010]
Cloning in Thermus thermophilus: expression in Escherichia coli [Sampei 2010]

Protein in Pyrococcus horikoshii OT-3: OT3 [Kanai 1999]
Natural substrates and products in Pyrococcus horikoshii OT-3: second step in de novo purine biosynthesis pathway [Kanai 1999]
Substrates and products in Pyrococcus horikoshii OT-3: ATP + 5-phospho-D-ribosylamine + Gly -> ADP + phosphate + N1-(5-phospho-D-ribosyl)glycinamide [Kanai 1999]; requirement for ATP and a substrate with a carboxyl group or its relatives, transfer of a phosphate group from ATP to the carboxyl group or its relatives [Kanai 1999]

References:
[Ebbole 1987] Ebbole, D.J.; Zalkin, H. Cloning and characterization of a 12-gene cluster from Bacillus subtilis encoding nine enzymes for de novo purine nucleotide synthesis (1987), J. Biol. Chem., 262, 8274-8287.
[Schrimsher 1986] Schrimsher, J.L.; Schendel, F.J.; Stubbe, J. Isolation of a multifunctional protein with aminoimidazole ribonucleotide synthetase, glycinamide ribonucleotide synthetase, and glycinamide ribonucleotide transformylase activities: characterization of aminoimidazole ribonucleotide synthetase (1986), Biochemistry, 25, 4356-4365.
[Daubner 1986] Daubner, S.C.; Young, M.; Sammons, R.D.; Courtney, L.F.; Benkovic, S.J. Structural and mechanistic studies on the HeLa and chicken liver proteins that catalyze glycinamide ribonucleotide synthesis and formylation and aminoimidazole ribonucleotide synthesis (1986), Biochemistry, 25, 2951-2957.
[Daubner 1985] Daubner, S.C.; Schrimsher, J.L.; Schendel, F.J.; Young, M.; Henikoff, S.; Patterson, D.; Stubbe, J.; Benkovic, S.J. A multifunctional protein possessing glycinamide ribonucleotide synthetase, glycinamide ribonucleotide transformylase, and aminoimidazole ribonucleotide synthetase activities in de novo purine biosynthesis (1985), Biochemistry, 24, 7059-7062.
[Gandhi 1972] Gandhi, N.R.; Westby, C.A. The synthesis of 5'-phosphoribosylglycinamide in Salmonella typhimurium (1972), Enzymologia, 42, 185-200.
[Rowe 1978] Rowe, P.B.; McCairns, E.; Madsen, G.; Sauer, D.; Elliott, H. De novo purine synthesis in avian liver. Co-purification of the enzymes and properties of the pathway (1978), J. Biol. Chem., 253, 7711-7721.
[Nierlich 1978] Nierlich, D.P. Phosphoribosylglycinamide synthetase from Aerobacter aerogenes (1978), Methods Enzymol., 51, 179-185.
[Cheng 1987] Cheng, Y.S.; Murray, M.; Schendel, F.; Otvos, J.; Wehrli, S.; Stubbe, J. Chemical characterization of phosphoribosylamine, a substrate for newly discovered trifunctional protein containing glycinamide ribonucleotide synthetase activity (1987), Adv. Enzyme Regul., 26, 319-333.
[Gnirke 1991] Gnirke, A.; Barnes, T.S.; Patterson, D.; Schild, D.; Featherstone, T.; Olson, M.V. Cloning and in vivo expression of the human GART gene using yeast artificial chromosomes (1991), EMBO J., 10, 1629-1634.
[Antle 1996] Antle, V.D.; Liu, D.; McKellar, B.R.; Caperelli, C.A.; Hua, M.; Vince, R. Substrate specificity of glycinamide ribonucleotide synthetase from chicken liver (1996), J. Biol. Chem., 271, 8192-8195.
[Caperelli 1992] Caperelli, C.A.; Liu, D. Carbocyclic substrates for de novo purine biosynthesis. Enantiospecific synthesis and enantiospecificity of enzymatic utilization (1992), J. Biol. Chem., 267, 9783-9787.
[Shen 1990] Shen, Y.; Rudolph, J.M.; Stern, J.R.; Stubbe, J. Glycinamide ribonucleotide synthetase from Escherichia coli: cloning, overproduction, sequencing, isolation, and characterization (1990), Biochemistry, 29, 218-227.
[Poch 1998] Poch, M.T.; Qin, W.; Caperelli, C.A. The human trifunctional enzyme of de novo purine biosynthesis: heterologous expression, purification, and preliminary characterization (1998), Protein Expr. Purif., 12, 17-24.
[Schnorr 1996] Schnorr, K.M.; Laloue, M.; Hirel, B. Isolation of cDNAs encoding two purine biosynthetic enzymes of soybean and expression of the corresponding transcripts in roots and root nodules (1996), Plant Mol. Biol., 32, 751-757.
[Kan 1993] Kan, J.L.; Jannatipour, M.; Taylor, S.M.; Moran, R.G. Mouse cDNAs encoding a trifunctional protein of de novo purine biosynthesis and a related single-domain glycinamide ribonucleotide synthetase (1993), Gene, 137, 195-202.
[Liu 1991] Liu, D.S.; Caperelli, C.A. Carbocyclic substrates for de novo purine biosynthesis (1991), J. Biol. Chem., 266, 16699-16702.
[Henikoff 1986] Henikoff, S. The Saccharomyces cerevisiae ADE5,7 protein is homologous to overlapping Drosophila melanogaster Gart polypeptides (1986), J. Mol. Biol., 190, 519-528.
[Bera 2000] Bera, A.K.; Chen, S.; Smith, J.L.; Zalkin, H. Temperature-dependent function of the glutamine phosphoribosylpyrophosphate amidotransferase ammonia channel and coupling with glycinamide ribonucleotide synthetase in a hyperthermophile (2000), J. Bacteriol., 182, 3734-3739.
[Weaver 1999] Weaver, T.M.; Wang, W.; Ealick, S.E. Purification, crystallization and preliminary X-ray diffraction data from selenomethionine glycinamide ribonucleotide synthetase (1999), Acta Crystallogr. Sect. D, 55, 518-521.
[Wang 1998] Wang, W.; Kappock, T.J.; Stubbe, J.; Ealick, S.E. X-ray crystal structure of glycinamide ribonucleotide synthetase from Escherichia coli (1998), Biochemistry, 37, 15647-15662.
[Kanai 1999] Kanai, S.; Toh, H. Identification of new members of the GS ADP-forming family from the de novo purine biosynthesis pathway (1999), J. Mol. Evol., 48, 482-492.
[Ng 2009] Ng, A.; Uribe, R.A.; Yieh, L.; Nuckels, R.; Gross, J.M. Zebrafish mutations in gart and paics identify crucial roles for de novo purine synthesis in vertebrate pigmentation and ocular development (2009), Development, 136, 2601-2611.
[Sampei 2010] Sampei, G.; Baba, S.; Kanagawa, M.; Yanai, H.; Ishii, T.; Kawai, H.; Fukai, Y.; Ebihara, A.; Nakagawa, N.; Kawai, G. Crystal structures of glycinamide ribonucleotide synthetase, PurD, from thermophilic eubacteria (2010), J. Biochem., 148, 429-438.
[Stoyanov 2014] Stoyanov, A.; Petrova, P.; Lyutskanova, D.; Lahtchev, K. Structural and functional analysis of PUR2,5 gene encoding bifunctional enzyme of de novo purine biosynthesis in Ogataea (Hansenula) polymorpha CBS 4732(T.) (2014), Microbiol. Res., 169, 378-387.
[Liu 2014] Liu, X.; Ding, Z.; Liu, Y.; Zhang, J.; Liu, F.; Wang, X.; He, X.; Cui, G.; Wang, D. Glycinamide ribonucleotide formyl transferase is frequently overexpressed in glioma and critically regulates the proliferation of glioma cells (2014), Pathol. Res. Pract., 210, 256-263 .